Pathway: dUMP biosynthesis
Organism: Sulfurovum sp. (strain NBC37-1)

Class: Pyrimidine metabolism

Sub-pathway: dUMP from dCTP (dUTP route)
Step 1 of 2: dCTP deaminase, gene dcd (SUN_0090), UniProt A6Q6E1, EC 3.5.4.13
  dCTP + H2O + H(+) = dUTP + NH4(+) [RHEA:22680]
  Function: Catalyzes the deamination of dCTP to dUTP.
  Evidence for the pathway: by sequence model
